Targets of PDR1
Saccharomyces cerevisiae S288C, Saccharomyces Genome Database

Regulator gene: YGL013C, drug-responsive transcription factor PDR1

Activated targets (2):
- SNQ2 (YDR011W), ATP-binding cassette transporter SNQ2: Northern assay
- YRR1 (YOR162C), Yrr1p: LacZ transcript localization; RNA protection assay
